Phosphatidylglycerol biosynthesis in Shigella flexneri serotype 5b (strain 8401)

Class: Phospholipid metabolism

Sub-pathway: phosphatidylglycerol from CDP-diacylglycerol
Step 1 of 2: CDP-diacylglycerol--glycerol-3-phosphate 3-phosphatidyltransferase, gene pgsA (SFV_1956), UniProt Q0T3L5, EC 2.7.8.5
  a CDP-1,2-diacyl-sn-glycerol + sn-glycerol 3-phosphate = a 1,2-diacyl-sn-glycero-3-phospho-(1'-sn-glycero-3'-phosphate) + CMP + H(+) [RHEA:12593]
  Location: Cell inner membrane; Multi-pass membrane protein
  Function: Catalyzes the conversion of cytidine diphosphate diacylglycerol (CDP-DG) and glycerol 3-phosphate into phosphatidylglycerol. Essential for the synthesis of anionic phospholipids, thereby playing a role in balancing the ratio of zwitterionic and anionic phospholipids, which is thought to be important for normal membrane function.
  Evidence for the pathway: by sequence model
